A biochemical reaction

## Equation
N-(Aminomethyl)urea + H2O <=> N-(Hydroxymethyl)urea + Ammonia

## Compounds
  H2O (C00001, H2O)
  Ammonia (C00014, NH3)
  N-(Aminomethyl)urea (C06383, C2H7N3O)
  N-(Hydroxymethyl)urea (C06384, C2H6N2O2)

## Substrate-product pairs
  N-(Aminomethyl)urea / N-(Hydroxymethyl)urea (RC01289)

Name of this reaction: N-(aminomethyl)urea aminohydrolase
KEGG reaction R05172

## Enzymes
  3.5.3.22 proclavaminate amidinohydrolase (EC 3.5.1.141)
  Transferred to (EC 3.5.3.21)

## Comment
  the third step of four-step reaction (see R13629, R05170+R05171+R05172+R13630)

## Cross-references
  RHEA: 13904
